NAD de novo biosynthesis I

Organisms with evidence: Arabidopsis thaliana col, Bacillus cereus, Bacillus subtilis, Cupriavidus metallidurans CH34, Escherichia coli K-12 substr. MG1655, Gossypium hirsutum, Mycobacterium tuberculosis, Nicotiana rustica, Nicotiana tabacum, Pseudomonas aeruginosa, Pseudomonas putida, Ralstonia solanacearum, Ricinus communis
Source: MetaCyc

Identifier: PYRIDNUCSYN-PWY
Synonyms: nicotinamide adenine dinucleotide biosynthesis
Pathway class: NAD Biosynthesis
Part of: aspartate superpathway
Expected taxonomic range: Eukaryota; Bacteria
Key reactions: L-aspartate oxidase
References: PMID 14013029, 11153263, 4321550, 6338879, 14977569, 16698895, 12648681, 14724176, 4422841, 16714307, 13731310, 12062417, 11198422, 4351074, 14593172

Summary:
General Background

Nicotinamide adenine dinucleotide (NAD) and its phosphorylated derivative, nicotinamide adenine dinucleotide phosphate (NADP) are two of the most important coenzymes in redox reactions in the cell. Generally, NAD is involved in catabolic reactions, while NADP is involved in anabolic reactions. Because of the positive charge on the nitrogen atom in the nicotinamide ring, the oxidized forms of these compounds are often depicted as NAD+ and NADP+, respectively.

Most oxidation reactions in cells are accomplished by the removal of hydrogen atoms. In reactions where NAD or NADP participate, two hydrogen atoms are typically removed from the substrate. During the reduction of NAD+ (or NADP+) the molecule acquires two electrons and one proton, while the second proton is released into the medium. Thus a typical reaction involving NAD is in the form:

NAD+ + 2H -> NADH + H+

Additional roles for NAD in the cell have been suggested, including involvement in transcriptional regulation, longevity, and age-associated diseases. In yeast, it has been shown that NAD affects longevity and transcriptional silencing through the regulation of the Sir2p family of NAD-dependent deacetylases [PMID 12648681, 14724176].

NAD is synthesized via two major pathway families in both prokaryotic and eukaryotic systems; the de novo pathway, and the salvage pathway.

About This Pathway

As a general rule, most prokaryotes utilize the aspartate de novo pathway, in which the nicotinate moiety of NAD is synthesized from aspartate [PMID 11153263], while in eukaryotes, the de novo pathway starts with tryptophan [PMID 12062417] (NAD biosynthesis II (from tryptophan)).

The first attempt to elucidate a procaryotic pathway to NAD was reported by Ortega and Brown in 1960 [PMID 13731310]. They implicated (incorrectly) glycerol and a dicarboxylic acid as precursors in the synthesis of the pyridine ring of NAD in Escherichia coli. Subsequent work by Chandler et al. [PMID 4321550] established that L-aspartate is the dicarboxylic acid precursor. Suzuki et al., in 1973, established that the three carbon precursor is dihydroxyacetone phosphate (DHAP) and not glycerol [PMID 4351074]. In addition, Andreoli et al demonstrated that quinolinate was a key intermediate in this pathway [PMID 14013029]. Eventually it became clear that quinolinate is indeed a precursor, not only in this pathway, but in all known NAD biosynthetic pathways.

In plants:

In plants current evidence strongly supports the NAD biosynthetic route from L-aspartate. However, the finding of gene homologs encoding enzymes of the early steps in the kynurenine pathway (NAD biosynthesis II (from tryptophan) in the genome sequence of rice (Oryza sativa) does not rule out this pathway in monocotyledones and remains to be further investigated [PMID 16698895] [PMID 14977569].

The genome of the dicotyledonous plant Arabidopsis thaliana contains homologs to all genes that encode enzymatic steps in the corresponding bacterial pathway (this pathway). Many of those homologous sequences are found in cDNA databases [PMID 14593172] which indicates their transcription and functional role as protein encoding genes.

The first reaction is the conversion of L-aspartate to iminoaspartate catalyzed by the L-aspartate oxidase (AO). This enzyme has been partially purified from cotton [PMID 6338879]. The cDNA has also been isolated from Arabidopsis thaliana and its molecular function confirmed through functional complementation of L-aspartate oxidase deficient Escherichia coli mutants (nadB-) [PMID 16698895]. It should be pointed out that the catalyzed reaction differs from the enzyme of the same name, assigned to EC 1.4.3.16, which deaminates L-aspartate forming oxaloacetate and NH3.

Comparable to the L-aspartate oxidase of Arabidopsis thaliana the quinolinate synthase (QS) of this plant has been identified using a genomic approach. It could be demonstrated that the recombinant protein complemented quinolinate synthase deficient Escherichia coli mutants (nadA-) as well as the embryo-lethal phenotype of the homozygous allele in Arabidopsis [PMID 16698895].

The third reaction in the early steps of NAD biosynthesis from L-aspartate is catalyzed by quinolinate phosphoribosyltransferase (QPRtase) which has been isolated and characterized from different plants [PMID 4422841] [PMID 11198422] [PMID 16698895]. The enzyme catalyzes the formation of nicotinate mononucleotide (NaMN) the first intermediate that is also a component of the NAD recycling cycle [Zheng04a] [PMID 16714307].

The activity of the last two enzymes of the pathway, nicotinic-acid mononucleotide adenylyltransferase (NaMN-AT) and NAD synthase (NAD-S) has been determined in tobacco [Wagner86] [Wagner86a]. For Arabidopsis thaliana those enzymes have been shown to exist as homologs in the genome, each of them encoded by a single gene [Hunt04] [PMID 16698895] [PMID 14977569] but their biochemical function remains to be confirmed.

Steps:
1. L-aspartate + oxygen => H+ + 2-iminosuccinate + hydrogen peroxide (EC 1.4.3.16; L-ASPARTATE-OXID-RXN)
   enzyme: L-aspartate oxidase [Escherichia coli], encoded by nadB (b2574); cofactors: FAD; inhibited by 2-iminosuccinate, NAD+ (competitive), cibacron blue 3GA (noncompetitive), meso-tartrate (competitive); located in cytosol
   enzyme: L-aspartate oxidase, gene not recorded; inhibited by NAD+
   enzyme: L-aspartate oxidase, gene not recorded
   enzyme: L-aspartate oxidase [Arabidopsis thaliana], encoded by At5g14760; located in chloroplast
2. 2-iminosuccinate + glycerone phosphate => quinolinate + 2 H2O + phosphate (EC 2.5.1.72; QUINOLINATE-SYNTHA-RXN)
   enzyme: quinolinate synthase, gene not recorded
   enzyme: quinolinate synthase [Escherichia coli], encoded by nadA (b0750); cofactors: a [4Fe-4S] iron-sulfur cluster; inhibited by oxygen; located in cytosol
   enzyme: quinolinate synthase [Arabidopsis thaliana], encoded by At5g50210; located in chloroplast
3. 5-phospho-α-D-ribose 1-diphosphate + quinolinate + 2 H+ => β-nicotinate D-ribonucleotide + diphosphate + CO2 (EC 2.4.2.19; QUINOPRIBOTRANS-RXN)
   enzyme: quinolinate phosphoribosyltransferase (decarboxylating) [Nicotiana tabacum], encoded by pTQPT1 (LOC107829122)
   enzyme: quinolinate phosphoribosyltransferase (decarboxylating), gene not recorded
   enzyme: quinolinate phosphoribosyltransferase (decarboxylating), gene not recorded (protein QPT subunit); activated by Mg2+; inhibited by picolinate
   enzyme: nicotinate-nucleotide pyrophosphorylase [Homo sapiens], encoded by QPRT (Q15274)
   enzyme: quinolinate phosphoribosyltransferase (decarboxylating) [Escherichia coli], encoded by nadC (b0109); cofactors: Mg2+; inhibited by phthalate (competitive), diphosphate (noncompetitive), β-nicotinate D-ribonucleotide (competitive), β-D-fructose 1,6-bisphosphate (competitive); located in cytosol
   enzyme: quinolinate phosphoribosyltransferase (decarboxylating) [Nicotiana rustica], encoded by pRQPT1 (Q9SMC1)
   enzyme: quinolinate phosphoribosyl transferase (decarboxylating) [Saccharomyces cerevisiae], encoded by BNA6 (YFR047C)
   enzyme: quinolinate phosphoribosyl transferase (decarboxylating) [Arabidopsis thaliana], encoded by At2g01350; located in chloroplast
4. β-nicotinate D-ribonucleotide + ATP + H+ => nicotinate adenine dinucleotide + diphosphate (EC 2.7.7.18; NICONUCADENYLYLTRAN-RXN)
   enzyme: nicotinamide mononucleotide adenylyltransferase [Homo sapiens], encoded by NMNAT3 (FKSG76), NMNAT2 (Q9BZQ4), NMNAT1 (Q9HAN9)
   enzyme: nicotinate mononucleotide adenylyltransferase, gene not recorded
   enzyme: nicotinate nucleotide adenylyltransferase [Saccharomyces cerevisiae], encoded by NMA2 (YGR010W)
   enzyme: nicotinate nucleotide adenylyltransferase [Saccharomyces cerevisiae], encoded by NMA1 (YLR328W); activated by Ni2+; inhibited by Hg2+
   enzyme: nicotinate-mononucleotide adenylyltransferase [Escherichia coli], encoded by nadD (b0639); cofactors: Mg2+; activated by K+; located in cytosol
5. ATP + nicotinate adenine dinucleotide + L-glutamine + H2O => H+ + L-glutamate + AMP + diphosphate + NAD+ (EC 6.3.5.1; NAD-SYNTH-GLN-RXN)
   enzyme: glutamine-dependent NAD(+) synthetase [Homo sapiens], encoded by NADSYN1 (Q6IA69)
   enzyme: NAD+ synthetase, glutamine dependent [Escherichia coli], encoded by nadE (b1740); located in cytosol
   enzyme: NAD synthetase (glutamine dependent), gene not recorded
   enzyme: glutamine-dependent NAD synthase, gene not recorded
   enzyme: glutamine-dependent NAD(+) synthetase [Saccharomyces cerevisiae], encoded by QNS1
6. ammonium + ATP + nicotinate adenine dinucleotide => H+ + AMP + diphosphate + NAD+ (EC 6.3.1.5; NAD-SYNTH-NH3-RXN)
   enzyme: NAD+ synthetase, NH3-dependent [Escherichia coli], encoded by nadE (b1740); cofactors: Mg2+; inhibited by psicofuranine, AMP, ADP, 3'-deoxyadenosine, decoyinine, adenosine; located in cytosol
   follows step 4

Genes (19): nadB, At5g14760, nadA, At5g50210, pTQPT1, QPRT, nadC, pRQPT1, BNA6, At2g01350, NMNAT3, NMNAT2, NMA2, NMNAT1, NMA1, nadD, NADSYN1, nadE, QNS1
